References for The Putative Selenoprotein P Hydrogen Selenide Uptake Protein (SelP) Family (TC 9.B.88)
============================================================

Fang, Q., Y. Yi, Y.H. Zheng, Q. Chen, L. Ning, Y.Y. Zha, S.L. Bi, J.G. Yang, and C. Lin. (2004). [The apoptosis-inducing activity of human selenoprotein P shorter isoform]. Zhonghua Zhong Liu Za Zhi 26: 652-656.
Ganyc, D. and W.T. Self. (2007). High affinity selenium uptake in a keratinocyte model. FEBS Lett. 582(2):299-304.
Renko, K., M. Werner, I. Renner-Müller, T.G. Cooper, C.H. Yeung, B. Hollenbach, M. Scharpf, J. Köhrle, L. Schomburg, and U. Schweizer. (2008). Hepatic selenoprotein P (SePP) expression restores selenium transport and prevents infertility and motor-incoordination in Sepp-knockout mice. Biochem. J. 409: 741-749.